Pathway figure: Schematic diagram illustrating two opposing signaling pathways activated by DFMO-mediated polyamine depletion in NB cells
Paper: Ornithine Decarboxylase Inhibition by DFMO Activates Opposing Signaling Pathways via Phosphorylation of both Akt/PKB and p27Kip1 in Neuroblastoma. Dana-Lynn T. Koomoa, et al. Cancer Res. ;68(23):9825-9831. PMC2596629, Figure 6
Automatic matches of the figure's words to Homo sapiens gene names (unchecked): PIK3R6, PIK3CB, GSK3B, PIK3R4, PIK3CD, PIK3CA, PIK3R3, PIK3CG, AKT1, PIK3R5

Caption: Schematic diagram illustrating two opposing signaling pathways activated by DFMO-mediated polyamine depletion in NB cells. ODC, AdoMetDC, and polyamines control cell survival and cell cycle arrest in human NB cells by regulating Akt/PKB and p27Kip1 phosphorylations. Despite cell cycle arrest induced upon polyamine depletion, NB cells are able to survive by activating the anti-apoptotic protein Akt/PKB via the PI3K/Akt signaling pathway. Polyamine depletion by DFMO leads to p27Kip1 phosphorylations at Ser10 and Thr198 (black), but not Thr178 (white) as well as protein accumulation, thereby contributing to G1 cell cycle arrest. Concomitantly, DFMO treatment leads to activation of Akt/PKB by phosphorylation at Ser473 (black), but not Ser308 (white) as well as inactivation of GSK-3β by phosphorylation at Ser9 (black). Abbreviations: AI, Akt/PKB inhibitor IV; AdoMetDC, S-adenosylmethionine decarboxylase; ODC, ornithine decarboxylase; DFMO, ODC inhibitor α-difluoromethylornithine; LY, PI3K inhibitor LY294002; SAM486A, AdoMetDC inhibitor CGP48664.
